Pathway: spermidine biosynthesis
Organism: Salmonella schwarzengrund (strain CVM19633)

Class: Amine and polyamine biosynthesis

Sub-pathway: spermidine from putrescine
Step 1 of 1: Polyamine aminopropyltransferase, gene speE (SeSA_A0185), UniProt B4TXL7, EC 2.5.1.16
  S-adenosyl 3-(methylsulfanyl)propylamine + putrescine = S-methyl-5'-thioadenosine + spermidine + H(+) [RHEA:12721]
  Location: Cytoplasm
  Evidence for the pathway: by sequence model
